Network: Hydrolysis of sphingomyelin
KEGG network element N00649, Homo sapiens
Type: Reference

Definition
Sphingomyelin -- SMPD -> Ceramide -- ASAH -> Sphingosine

Steps
(1) Sphingomyelin is converted or moved to Ceramide (N-Acylsphingosine) by SMPD (SMPD1, SMPD2, SMPD3, SMPD4).
(2) Ceramide is converted or moved to Sphingosine by ASAH (ASAH1, ASAH2, ACER1, ACER2).

Metabolites
* Sphingomyelin (C00550)
* Ceramide (C00195)
* Sphingosine (C00319)

Genes
* SMPD1; sphingomyelin phosphodiesterase 1 (GeneID 6609)
* SMPD2; sphingomyelin phosphodiesterase 2 (GeneID 6610)
* SMPD3; sphingomyelin phosphodiesterase 3 (GeneID 55512)
* SMPD4; sphingomyelin phosphodiesterase 4 (GeneID 55627)
* ASAH1; N-acylsphingosine amidohydrolase 1 (GeneID 427)
* ASAH2; N-acylsphingosine amidohydrolase 2 (GeneID 56624)
* ACER1; alkaline ceramidase 1 (GeneID 125981)
* ACER2; alkaline ceramidase 2 (GeneID 340485)

Network maps
* Sphingolipid degradation (nt06014)
* Lysosome (nt06551)

Pathways
* Sphingolipid metabolism (hsa00600)
